Alanine, aspartate and glutamate metabolism in Saccharomyces cerevisiae S288C
Subsystem of yeast-GEM, a genome-scale metabolic model of Saccharomyces cerevisiae S288C, version 9.1.1. It holds 21 reactions and 26 genes.

reaction | equation | compartment | EC | gene rule | PMID
r_0012: 1-pyrroline-5-carboxylate dehydrogenase | 1-pyrroline-5-carboxylate + 2 H2O + NAD → H+ + L-glutamate + NADH | mitochondrion | 1.2.1.88 | PUT2 [YHR037W] | 387737
r_0217: aspartate transaminase | L-glutamate + oxaloacetate → 2-oxoglutarate + L-aspartate | mitochondrion | 2.6.1.1 | AAT1 [YKL106W] | 1482685 Closed in the default model.
r_0674: L-alanine transaminase | 2-oxoglutarate + L-alanine ⇌ L-glutamate + pyruvate | mitochondrion | 2.6.1.2 | ALT1 [YLR089C] | -
r_0156: alanine glyoxylate aminotransferase | glyoxylate + L-alanine → L-glycine + pyruvate | cytoplasm | 2.6.1.44 | AGX1 [YFL030W] | -
r_4226: L-Alanine:2-oxoglutarate aminotransferase | 2-oxoglutarate + L-alanine ⇌ L-glutamate + pyruvate | cytoplasm | 2.6.1.2 | ALT2 [YDR111C] | -
r_0216: aspartate transaminase | 2-oxoglutarate + L-aspartate ⇌ L-glutamate + oxaloacetate | cytoplasm | 2.6.1.1 | AAT2 [YLR027C] | 1859361
r_0469: glutamate decarboxylase | H+ + L-glutamate → CO2 + gamma-aminobutyrate | cytoplasm | 4.1.1.15 | GAD1 [YMR250W] | 11031268
r_0068: 4-aminobutyrate transaminase | 2-oxoglutarate + gamma-aminobutyrate → L-glutamate + succinic semialdehyde | cytoplasm | 2.6.1.19 | UGA1 [YGR019W] | 10590462
r_0470: glutamate dehydrogenase (NAD) | H2O + L-glutamate + NAD → 2-oxoglutarate + ammonium + H+ + NADH | cytoplasm | 1.4.1.2 | GDH2 [YDL215C] | 14554197
r_0471: glutamate dehydrogenase (NADP) | 2-oxoglutarate + ammonium + H+ + NADPH → H2O + L-glutamate + NADP(+) | cytoplasm | 1.4.1.4 | GDH3 [YAL062W] or GDH1 [YOR375C] | -
r_0476: glutamine synthetase | ammonium + ATP + L-glutamate → ADP + H+ + L-glutamine + phosphate | cytoplasm | 6.3.1.2 | GLN1 [YPR035W] | 9611819
r_0211: asparagine synthase (glutamine-hydrolysing) | ATP + H2O + L-aspartate + L-glutamine → AMP + diphosphate + H+ + L-asparagine + L-glutamate | cytoplasm | 6.3.5.4 | ASN2 [YGR124W] or ASN1 [YPR145W] | 9881155
r_0679: L-asparaginase | H2O + L-asparagine → ammonium + L-aspartate | cytoplasm | 3.5.1.1 | ASP1 [YDR321W] | 8026756
r_0472: glutamate synthase (NADH2) | 2-oxoglutarate + H+ + L-glutamine + NADH → 2 L-glutamate + NAD | cytoplasm | 1.4.1.14 | GLT1 [YDL171C] | 9657994 Closed in the default model.
r_0475: glutaminase | H2O + L-glutamine → ammonium + L-glutamate | cytoplasm | - | SNO3 [YFL060C] or SNO2 [YNL334C] | 3309138
r_0477: glutamine-fructose-6-phosphate transaminase | D-fructose 6-phosphate + L-glutamine → alpha-D-glucosamine 6-phosphate + L-glutamate | cytoplasm | 2.6.1.16 | GFA1 [YKL104C] | 2656689
r_1023: succinate-semialdehyde dehydrogenase (NADP) | H2O + NADP(+) + succinic semialdehyde → 2 H+ + NADPH + succinate | cytoplasm | 1.2.1.16 | UGA2 [YBR006W] | 11031268
r_4336: Monoamide of a dicarboxylic acid amidohydrolase | H2O + 2-Oxoglutaramate ⇌ 2-oxoglutarate + ammonium | cytoplasm | 3.5.1.3 | NIT3 [YLR351C] | -
r_4206: threo-3-hydroxy-L-aspartate ammonia-lyase | Threo-3-hydroxy-L-aspartate ⇌ ammonium + oxaloacetate | cytoplasm | 4.3.1.16 | SRY1 [YKL218C] | -
r_0218: aspartate transaminase | 2-oxoglutarate + L-aspartate ⇌ L-glutamate + oxaloacetate | peroxisome | 2.6.1.1 | AAT2 [YLR027C] | 9288922
r_0680: L-asparaginase | H2O + L-asparagine → ammonium + L-aspartate | extracellular | 3.5.1.1 | ASP3-1 [YLR155C] or ASP3-2 [YLR157C] or ASP3-3 [YLR158C] or ASP3-4 [YLR160C] | 3042786

Genes: PUT2, UGA1, AGX1, ASN2, ASN1, AAT2, AAT1, GAD1, GDH2, GDH3, GDH1, GLT1, SNO3, SNO2, GLN1, GFA1, ALT1, ASP1, ASP3-1, ASP3-2, ASP3-3, ASP3-4, UGA2, SRY1, ALT2, NIT3